2,3-dinitrophenol
Rattus norvegicus, Comparative Toxicogenomics Database, MeSH C067109

2,3-dinitrophenol results in increased activity of protein:
- Slc2a1 (PMID 10970766)

Interactions in context:
- Calcium deficiency inhibits the reaction [2,3-dinitrophenol results in increased activity of SLC2A1 protein] (PMID 10970766)
